Biotin biosynthesis in Cenarchaeum symbiosum (strain A)

Class: Cofactor biosynthesis

Sub-pathway: biotin from 7,8-diaminononanoate
Step 2 of 2: Biotin synthase, gene bioB (CENSYa_0981), UniProt A0RW96, EC 2.8.1.6
  (4R,5S)-dethiobiotin + (sulfur carrier)-SH + 2 reduced [2Fe-2S]-[ferredoxin] + 2 S-adenosyl-L-methionine = (sulfur carrier)-H + biotin + 2 5'-deoxyadenosine + 2 L-methionine + 2 oxidized [2Fe-2S]-[ferredoxin] [RHEA:22060]
  Cofactors: [4Fe-4S] cluster, [2Fe-2S] cluster
  Function: Catalyzes the conversion of dethiobiotin (DTB) to biotin by the insertion of a sulfur atom into dethiobiotin via a radical-based mechanism.
  Evidence for the pathway: by sequence model
